Organism: Homo sapiens
Category: Metabolite Pathway / Signaling

Description:
In the nervous system, dopamine acts as a neurotransmitter with roles in motor control, motivation, arousal, cognition, and reward. The mesolimbic pathway is the main pathway associated with reward, and the dopaminergic neurons of this pathway are found in the substantia nigra (SNc) and ventral tegmental area (VTA) of the midbrain. Dopamine acts on different G protein-coupled receptor subtyes. The D1-class (D1 and D5) receptors stimulate cAMP production by activating adenylyl cyclase, which activates the reward pathway. The D2-class (D2, D3, and D4) subtypes act oppositely, inhibiting cAMP production by inhibiting adenylyl cyclase. The differing distributions of the receptor subtypes mean that complex outputs often produce a synergistic effect, despite the receptor subtypes having opposite molecular effects (PMID: 20925949, 21303898).

Proteins:
cAMP-dependent protein kinase catalytic subunit beta (PRKACB, P22694); Adenylate cyclase type 2 (ADCY2, Q08462); Guanine nucleotide-binding protein G(s) subunit alpha isoforms short (GNAS, P63092); D(1A) dopamine receptor (DRD1, P21728)

Metabolites:
Adenosine triphosphate; Dopamine; Pyrophosphate; cAMP

Reactions:
1. Transport: Dopamine [Extracellular Space] => Dopamine [Cytosol]; transporter: D(1A) dopamine receptor (DRD1)
2. Adenosine triphosphate => cAMP + Pyrophosphate; enzyme: Guanine nucleotide-binding protein G(s) subunit alpha isoforms short (GNAS), Adenylate cyclase type 2 (ADCY2); EC 4.6.1.1; in Cell Membrane
3. cAMP => cAMP-dependent protein kinase catalytic subunit beta (PRKACB) + cAMP; enzyme: cAMP-dependent protein kinase catalytic subunit beta (PRKACB); EC 2.7.11.11; in Cytosol

Linked pathways:
Reward System via cAMP-dependent protein kinase catalytic subunit beta

References:
PMID 2648975, PMID 12383780, PMID 9716927, PMID 2144334, PMID 2168520, PMID 1975640, PMID 14702039, PMID 15372022, PMID 15489334, PMID 2342480

Pathway: Dopamine Activation of Neurological Reward System (SMP0000308, PW000440)